Organism: Homo sapiens

Regulation collected from pathway and interaction resources:
1. CTSH (Pro-cathepsin H) activates [this gene product] [HPRD, Wang; PMID 14766755]
2. Signalling regulators without a cited paper, each inhibits [this gene product]: SMAD3 [Wang]
3. Signalling regulators without a cited paper, each activates [this gene product]: TGFB1, TTF1 [Wang]
4. NKX2-1 (Homeobox protein Nkx-2.1) induces transcription of [this gene product] [ARACNe-GTEx, DoRothEA-A, ExTRI, GEREDB, GOA, HOCOMOCO, HTRI, HTRIdb, NTNU.Curated, Pavlidis2021, SIGNOR, TRRUST, DoRothEA confidence A; PMID 10710519, 11152647, 11274148, 12161428, 16183668, 16500948, 16507635, 16960125, 18003659, 19906647, 20418387, 8065304, 9006959, 9211870, 9252399, 9396717]
5. TTF1 (Transcription termination factor 1) induces transcription of [this gene product] [ExTRI, NTNU.Curated; PMID 10830305, 10867648, 11004479, 11053014, 11152647, 11274148, 12882447, 16183668, 16461352, 16630564, 20418387, 23845988, 8928820, 9006959, 9252399]
6. FOXM1 (Forkhead box protein M1) induces transcription of [this gene product] [ExTRI, NTNU.Curated, TRRUST, DoRothEA confidence D; PMID 10867648, 11004479, 11053014, 12161428, 20418387, 9252399]
7. FOXA1 (Hepatocyte nuclear factor 3-alpha) induces transcription of [this gene product] [ExTRI, NTNU.Curated, SIGNOR, TFe, TRRUST, DoRothEA confidence A; PMID 11053014, 12161428, 18003659, 19096034, 9006959]
8. RARA (Retinoic acid receptor alpha) induces transcription of [this gene product] [ExTRI, GEREDB, RegNetwork, TRED, TRRUST, DoRothEA confidence A; PMID 10070102, 10617585, 11274148, 15044588]
9. SP1 (Transcription factor Sp1) induces transcription of [this gene product] [ExTRI, GEREDB, HTRI, HTRIdb, NTNU.Curated, DoRothEA confidence D; PMID 10710519, 19096034, 20418387, 9006959]
10. SP3 (Transcription factor Sp3) induces transcription of [this gene product] [ExTRI, HTRI, HTRIdb, NTNU.Curated, DoRothEA confidence D; PMID 10710519, 19096034, 9006959]
11. CREB1 (Cyclic AMP-responsive element-binding protein 1) represses transcription of [this gene product] [ExTRI, GEREDB, NTNU.Curated; PMID 11368910, 12161428]
12. RXRG (Retinoic acid receptor RXR-gamma) induces transcription of [this gene product] [ExTRI, GEREDB, NTNU.Curated; PMID 10070102, 9700083]
13. SMAD3 (SMAD family member 3) represses transcription of [this gene product] [ExTRI, NTNU.Curated; PMID 12161428, 18003659]
14. STAT3 (Signal transducer and activator of transcription 3) induces transcription of [this gene product] [ExTRI, GEREDB, NTNU.Curated; PMID 11788590, 15044588]
15. FOXF2 (Forkhead box protein F2) induces transcription of [this gene product] [GOA; PMID 8626802]
16. FOXP3 (Forkhead box protein P3) regulates transcription of [this gene product] [HTRIdb; PMID 20554955]
17. MYBBP1A (Myb-binding protein 1A) induces transcription of [this gene product] [TRRUST; PMID 11274148]
18. NF1 (Neurofibromin) regulates transcription of [this gene product] [TRRUST; PMID 7580940]
19. PPARG (Peroxisome proliferator-activated receptor gamma) represses transcription of [this gene product] [ExTRI, NTNU.Curated; PMID 12829715]
20. Small molecules without a cited paper, each acts on [this gene product]: 2733335 [CancerDrugsDB]

Intercellular roles and location: ecm, extracellular, intracellular, secreted

Target: SFTPB
Identifier: P07988
Protein name: Pulmonary surfactant-associated protein B